Comprehensive molecular biomarker identification in breast cancer brain metastases
Comprehensive molecular biomarker identification in breast cancer brain metastases. Hans-Juergen Schulten, et al. J Transl Med. 2017;15:269. PMC5747948, F6

The top three merged networks based on the 370 probe sets comprise molecules related to cell cycle, DNA replication, recombination, and repair, cellular assembly and organization, connective tissue and developmental disorders, gastrointestinal and inflammatory disease and inflammatory response (Table ). Expression values are derived from the comparison group BCBM vs. BC (Additional file ). Upregulated molecules include ANLN, BLM, BNIP3, BRIP1, BUB1, C5orf22, CA9, CCDC6, CDC25A, CDC45, CENPU, CEP72, CHRNA5, CKS2, DDT, DGKD, DMBT1, E2f, E2F1, EIF4EBP1 (alias 4EBP1), ESRP2, EXOSC4, GPR26, GSDMB, HN1, LLGL2, KNL1 (CASC5), MYCN, NUSAP1, ORC1, PFKP, RAD51, RAD54L, RAP1GAP, RASGRF1, RDH10, RRAGD, RPL13A (SNORD34, SNORD35A), RPLP2 (SNORA52), RPS2 (SNORA10), RSP3 (SNORD15A), S100A7, S100A7A, S100A9, SGO1 (SGOL1), SLC25A19, SPRY4, SRCIN1, STK3, TBX20, TRIB3, TTK, UBE2S, and XRCC2. Downregulated molecules include CCNG1, CDON, CEP120, CLK1, DHRS3, EID1, FGD6, HPS5, HSD17B4, KNOP1, LRCH2, MICU3, NR3C1, NUMBL, PDGFRL, PDLIM5, PLK2, SMARCA1, SPG20, TP53I3, and TTC21B. Integrative network molecules comprise Akt, AMPK, APC (complex), CD3, CDK4/6, Cyclin A, Cyclin B, Cyclin D, Cyclin E, E2f, EGLN, ERK1/2, Fanc, Focal adhesion kinase (FAC), Gpcr, Histone h4, IL17R, JUN/JUNB/JUND, NFkB (complex), Notch, nucleoside-triphosphatase, Ppp2c, Rb, RPA, S100, and Ubiquitin. Of notice, key nodes as Akt, ERK1/2, NFkB, and Ras were in a predicted activation stage. Asterisks mark molecules with more than one probe set. The pathway was overlaid with the Molecule Activity Predictor to precalculate further molecular effects, as outlined in the prediction legend

Candidate Homo sapiens genes, from OCR of the figure and alias matching: S100A7A, CENPU, ESRP2, ANLN, PLK2, LLGL2, NUMBL, RASGRF1, GSDMB, DMBT1, MICU3, SRC, SPRY4, RRAGD, EID1, EXOSC4, GPR26, DDT, PFKP, MYCN, RAP1GAP, UBE2S, RPLP2, RPS2, KNL1, CCNG1, STK3, TTK, CDON, KNOP1, NUSAP1, CEP120, CEP72, DHRS3, LRCH2, SMARCA1, BLM
